Vasicinone
KEGG compound C10744

## Properties
Formula: C11H10N2O2
Exact mass: 202.0742
Mol weight: 202.21

## Classification
Phytochemical compounds > Alkaloids > Alkaloids derived from tryptophan and anthranilic acid > Quinazoline alkaloids

## Cross-references
CAS: 486-64-6
PubChem: 12927
KNApSAcK: C00002202
NIKKAJI: J12.686A
